Pathway: L-arginine biosynthesis
Organism: Crocosphaera subtropica (strain ATCC 51142 / BH68) (Cyanothece sp. (strain ATCC 51142))

Class: Amino-acid biosynthesis

Sub-pathway: L-arginine from L-ornithine and carbamoyl phosphate
Step 2 of 3: Argininosuccinate synthase, gene argG (cce_4370), UniProt B1WTK3, EC 6.3.4.5
  L-citrulline + L-aspartate + ATP = 2-(N(omega)-L-arginino)succinate + AMP + diphosphate + H(+) [RHEA:10932]
  Location: Cytoplasm
  Evidence for the pathway: by sequence model
Step 3 of 3: Argininosuccinate lyase, gene argH (cce_0232), UniProt B1X082, EC 4.3.2.1
  2-(N(omega)-L-arginino)succinate = fumarate + L-arginine [RHEA:24020]
  Location: Cytoplasm
  Evidence for the pathway: by sequence model

Sub-pathway: N(2)-acetyl-L-ornithine from L-glutamate
Step 3 of 4: N-acetyl-gamma-glutamyl-phosphate reductase, gene argC (cce_0064), UniProt B1WYI6, EC 1.2.1.38
  N-acetyl-L-glutamate 5-semialdehyde + phosphate + NADP(+) = N-acetyl-L-glutamyl 5-phosphate + NADPH + H(+) [RHEA:21588]
  Location: Cytoplasm
  Evidence for the pathway: by sequence model
